DNA-directed RNA polymerase holoenzyme complex, SigmaF variant
Organism: Escherichia coli K-12
Complex Portal accession: CPX-4886
Also called: DNA-directed RNA polymerase holoenzyme complex, flagella-chemotaxis variant; DNA-directed RNA polymerase holoenzyme complex, sigma28 variant; DNA-directed RNA polymerase holoenzyme complex, fliA variant
Assembly: Heterohexamer

Catalyzes the transcription of RNA from an DNA template by acting as a nucleotidyl transferase that polymerizes ribonucleotides at the 3' end of an RNA transcript. Five subunits, rpoA/alpha, rpoB/beta, rpoC/beta' and rpoZ/omega form the catalytic core. To initiate promoter specific DNA transcription, the core enzyme has to bind a sigma factor, which helps to direct the polymerase to specific promoters. rpoF transcribes genes involved in motility and flagellar synthesis including a set of the structural genes for flagella formation, and the chemotaxis genes encoding sensor of environmental signals affecting motility control.

Properties: The RNAP holoenzyme structure resembles a crab claw with two pincers that generating a cleft for template DNA entry into the enzyme active site, located at the bottom of the cleft. The rpoC subunit forms one pincer, the clamp, and the rpoB subunit forms the other pincer. The clamp changes its position by moving between open and closed states. The formation of the alpha dimer is the first step in RNAP biogenesis and it acts as a scaffold for assembling the two largest subunits beta and beta-prime. One of the alpha subunits binds only to the beta subunit while the second alpha subunit largely contacts the beta-prime subunit but also makes minor contacts with the beta subunit. The omega subunit is the last component to assemble into the core complex and and binds mainly to the beta-prime subunit. The active site is formed by two double-psi beta-barrel domains, one from each of the rpoB and rpoC subunits.

Gene Ontology: DNA-templated transcription, initiation (GO:0006352); bacterial-type flagellum assembly (GO:0044780); bacterial-type flagellum-dependent cell motility (GO:0071973); regulation of DNA-templated transcription, initiation (GO:2000142); cytosolic DNA-directed RNA polymerase complex (GO:0000345); DNA binding (GO:0003677); DNA-directed 5'-3' RNA polymerase activity (GO:0003899)

Components:
1. magnesium(2+) (CHEBI:18420), 1 copy
2. zinc(2+) (CHEBI:29105), 2 copies
3. rpoA (DNA-directed RNA polymerase subunit alpha, UniProt P0A7Z4), 2 copies
4. rpoZ (DNA-directed RNA polymerase subunit omega, UniProt P0A800), 1 copy
5. rpoC (DNA-directed RNA polymerase subunit beta', UniProt P0A8T7), 1 copy
6. rpoB (DNA-directed RNA polymerase subunit beta, UniProt P0A8V2), 1 copy
7. fliA (RNA polymerase sigma factor FliA, UniProt P0AEM6), 1 copy

EC: 2.7.7.6
Rhea reactions: RHEA:21248
PDB structures: 3lu0
Evidence: biological system reconstruction evidence based on paralogy evidence used in manual assertion (ECO:0005546)
References: PMID 28666008, PMID 2644646, PMID 30109846